# Bosentan
KEGG drug group DG00266

[Class]
  Cardiovascular agent
  DG01502 Endothelin receptor antagonist
  Metabolizing enzyme substrate
  DG01642 CYP2C9 substrate
  DG01633 CYP3A/CYP3A4 substrate
  DG02913 CYP3A4 substrate
  Metabolizing enzyme inducer
  DG02886 CYP2C9 inducer
  DG02853 CYP3A/CYP3A4 inducer
  DG01635 CYP3A4 inducer

[Members]
  Bosentan (INN)  Bosentan (USAN); Bosentan hydrate (JAN) <JP/US>
